MNXR182714: TrnRxn_cpd30684

Reaction: Calcium DL-pantothenate [side 1] = Calcium DL-pantothenate [side 2]
Mass and charge balanced. Transport between compartments.
Compounds:
- Calcium DL-pantothenate (MNXM496937; seedM:cpd30684)

The same reaction in each source database:
- ModelSEED rxn39106 (TrnRxn_cpd30684): Calcium DL-pantothenate [inside] = Calcium DL-pantothenate [outside]
